Category: Hyperaldosteronism
Organism: Homo sapiens
Source: DisGeNet, disease

Members (6):
1. ATP1A1, ATP2B3, CACNA1D, CLCN2, CYP11B1, CYP11B2